vasopressin, Phe(2)-Ile(3)-Hgn(4)-Orn(iPr)(8)-
Homo sapiens, Comparative Toxicogenomics Database, MeSH C559490

Interactions in context:
- vasopressin, Phe(2)-Ile(3)-Hgn(4)-Orn(iPr)(8)- binds to and results in increased activity of AVPR1A protein (PMID 21688787)
